chrnb1l (ZFIN:ZDB-GENE-060811-1)
GO-CAM causal activity model. Organism: Danio rerio.

Other statements:
- chrnb1l (contributes to acetylcholine receptor activity) [direct assay: PMID 22580045]
- chrnb1l (part of acetylcholine-gated channel complex) [direct assay: PMID 22580045]